Pathway: glycolysis
Organism: Pectobacterium atrosepticum (strain SCRI 1043 / ATCC BAA-672) (Erwinia carotovora subsp. atroseptica)

Class: Carbohydrate degradation

Sub-pathway: D-glyceraldehyde 3-phosphate and glycerone phosphate from D-glucose
Step 2 of 4: Glucose-6-phosphate isomerase, gene pgi (ECA3979), UniProt Q6D022, EC 5.3.1.9
  alpha-D-glucose 6-phosphate = beta-D-fructose 6-phosphate [RHEA:11816]
  Location: Cytoplasm
  Evidence for the pathway: by sequence model
Step 3 of 4: ATP-dependent 6-phosphofructokinase, gene pfkA (ECA4307), UniProt Q6CZ46, EC 2.7.1.11
  beta-D-fructose 6-phosphate + ATP = beta-D-fructose 1,6-bisphosphate + ADP + H(+) [RHEA:16109]
  Cofactors: Mg(2+)
  Regulation: Allosterically activated by ADP and other diphosphonucleosides, and allosterically inhibited by phosphoenolpyruvate.
  Location: Cytoplasm
  Function: Catalyzes the phosphorylation of D-fructose 6-phosphate to fructose 1,6-bisphosphate by ATP, the first committing step of glycolysis.
  Evidence for the pathway: by sequence model

Sub-pathway: D-glyceraldehyde 3-phosphate from glycerone phosphate
Step 1 of 1: Triosephosphate isomerase, gene tpiA (ECA4272), UniProt Q6CZ81, EC 5.3.1.1
  D-glyceraldehyde 3-phosphate = dihydroxyacetone phosphate [RHEA:18585]
  Location: Cytoplasm
  Evidence for the pathway: by sequence model

Sub-pathway: pyruvate from D-glyceraldehyde 3-phosphate
Step 2 of 5: Phosphoglycerate kinase, gene pgk (ECA3912), UniProt Q6D087, EC 2.7.2.3
  (2R)-3-phosphoglycerate + ATP = (2R)-3-phospho-glyceroyl phosphate + ADP [RHEA:14801]
  Location: Cytoplasm
  Evidence for the pathway: by sequence model
Step 3 of 5: 2,3-bisphosphoglycerate-dependent phosphoglycerate mutase, gene gpmA (ECA1382), UniProt Q6D7E3, EC 5.4.2.11
  (2R)-2-phosphoglycerate = (2R)-3-phosphoglycerate [RHEA:15901]
  Evidence for the pathway: by sequence model
Step 4 of 5: Enolase, gene eno (ECA3566), UniProt Q6D182, EC 4.2.1.11
  (2R)-2-phosphoglycerate = phosphoenolpyruvate + H2O [RHEA:10164]
  Cofactors: Mg(2+)
  Location: Cytoplasm. Secreted. Cell surface
  Function: Catalyzes the reversible conversion of 2-phosphoglycerate (2-PG) into phosphoenolpyruvate (PEP). It is essential for the degradation of carbohydrates via glycolysis.
  Evidence for the pathway: by sequence model
